Curated model of A. baumannii ATCC 19606 (BioModels MODEL2406250008): Alanine, aspartate and glutamate metabolism; rn01100 Metabolic pathways; rn01110 Biosynthesis of secondary metabolites
Organism: Acinetobacter baumannii ATCC 19606 = CIP 70.34 = JCM 6841
1 reaction.

- L-Aspartate + ATP + L-Glutamine + H2O => L-Glutamate + L-Asparagine + AMP + Diphosphate in the cytoplasm. L-Aspartate:L-glutamine amido-ligase (AMP-forming) (EC 6.3.5.4), no gene assigned.